Curated chemical-gene interactions, Comparative Toxicogenomics Database
Organism: Rattus norvegicus

Interactions in context:
- ABCC2 protein affects the chemical synthesis of the compound (PMID 25450747)

Compound: 1-O-(2-((2',6'-dichlorophenyl)amino)phenylacetyl)glucopyranuronic acid (MeSH C487366)
